EC 5.1.1.12, ornithine racemase (SABIO-RK enzyme)
Other names: ornithine racemase
Class: Isomerases > Racemases and epimerases > Acting on amino acids and derivatives

Reactions measured:
- L-Ornithine <-> D-Ornithine